cerivastatin
organism not stated, Comparative Toxicogenomics Database, MeSH C086276

Cerivastatin results in increased expression of:
- CDKN1A (PMID 11950701)

Cerivastatin results in decreased activity of protein:
- HMGCR (PMID 11950701)

Cerivastatin results in decreased localization of protein:
- RHOA (PMID 11950701)

Interactions in context:
- geranylgeranyl pyrophosphate inhibits the reaction [cerivastatin results in increased expression of CDKN1A] (PMID 11950701)
- CYP3A4 protein results in increased metabolism of cerivastatin (PMID 12243603)
- geranylgeranyl pyrophosphate inhibits the reaction [cerivastatin results in decreased localization of RHOA protein] (PMID 11950701)

Effects on cell and tissue processes:
- cerivastatin results in decreased cell population proliferation, in Endothelial Cells (PMID 11950701)
- geranylgeranyl pyrophosphate inhibits the reaction [cerivastatin results in decreased cell population proliferation], in Endothelial Cells (PMID 11950701)
- RHOA protein affects the reaction [cerivastatin results in decreased cell population proliferation], in Endothelial Cells (PMID 11950701)
